Organism: Mus musculus
Source: miRTarBase
Content: experimentally tested microRNA to target interactions; genes are those of the organism named

Repressed targets with strong evidence (2):
- Vldlr (very low density lipoprotein receptor): Immunofluorescence, In situ hybridization, qRT-PCR, Western blot; PMID 22115756
- Reln (reelin): Immunofluorescence, In situ hybridization, qRT-PCR, Western blot; PMID 22115756

microRNA: hsa-miR-200c-3p
